A KEGG ortholog group

Diseases
Auroneurodental syndrome (H02813)

Functional classification
KEGG Orthology (KO) > Brite Hierarchies > Protein families: signaling and cellular processes > Cytoskeleton proteins
Cytoskeleton proteins > Eukaryotic cytoskeleton proteins > Actin filaments / Microfilaments > Actin-binding proteins > Others

The ortholog described above: N-alpha-acetyltransferase 80
KEGG ortholog K27921
Symbol: NAA80
EC: 2.3.1.-

Genes in model organisms
Homo sapiens (human): NAA80
Mus musculus (house mouse): Naa80
Drosophila melanogaster (fruit fly): Naa80
Caenorhabditis elegans (nematode): C56G2.15
Rattus norvegicus (rat): Naa80
Danio rerio (zebrafish): naa80

Cross-references
GO: 0004596

References
Wiame E et al. NAT6 acetylates the N-terminus of different forms of actin. FEBS J 285:3299-3316 (2018) PMID:30028079
Goris M et al. Structural determinants and cellular environment define processed actin as the sole substrate of the N-terminal acetyltransferase NAA80. Proc Natl Acad Sci U S A 115:4405-4410 (2018) PMID:29581307
